Pathway: UDP-N-acetyl-alpha-D-glucosamine biosynthesis
Organism: Escherichia coli (strain ATCC 8739 / DSM 1576 / NBRC 3972 / NCIMB 8545 / WDCM 00012 / Crooks)

Class: Nucleotide-sugar biosynthesis

Sub-pathway: N-acetyl-alpha-D-glucosamine 1-phosphate from alpha-D-glucosamine 6-phosphate (route II)
Step 2 of 2: Bifunctional protein GlmU, gene glmU (EcolC_4264), UniProt B1IX08, EC 2.7.7.23, 2.3.1.157
  alpha-D-glucosamine 1-phosphate + acetyl-CoA = N-acetyl-alpha-D-glucosamine 1-phosphate + CoA + H(+) [RHEA:13725]
  N-acetyl-alpha-D-glucosamine 1-phosphate + UTP + H(+) = UDP-N-acetyl-alpha-D-glucosamine + diphosphate [RHEA:13509]
  Cofactors: Mg(2+)
  Location: Cytoplasm
  Evidence for the pathway: by sequence model

Sub-pathway: UDP-N-acetyl-alpha-D-glucosamine from N-acetyl-alpha-D-glucosamine 1-phosphate
Step 1 of 1: Bifunctional protein GlmU, gene glmU (EcolC_4264), UniProt B1IX08, EC 2.7.7.23, 2.3.1.157
  alpha-D-glucosamine 1-phosphate + acetyl-CoA = N-acetyl-alpha-D-glucosamine 1-phosphate + CoA + H(+) [RHEA:13725]
  N-acetyl-alpha-D-glucosamine 1-phosphate + UTP + H(+) = UDP-N-acetyl-alpha-D-glucosamine + diphosphate [RHEA:13509]
  Cofactors: Mg(2+)
  Location: Cytoplasm
  Function: Catalyzes the last two sequential reactions in the de novo biosynthetic pathway for UDP-N-acetylglucosamine (UDP-GlcNAc). The C-terminal domain catalyzes the transfer of acetyl group from acetyl coenzyme A to glucosamine-1-phosphate (GlcN-1-P) to produce N-acetylglucosamine-1-phosphate (GlcNAc-1-P), which is converted into UDP-GlcNAc by the transfer of uridine 5-monophosphate (from uridine 5-triphosphate), a reaction catalyzed by the N-terminal domain.
  Evidence for the pathway: by sequence model
